CD47
Class: protein
Family: CD molecules
Genes: human CD47; mouse Cd47; rat Cd47

Ligands:
1. Endogenous: thrombospondin 1 [THBS1] (binding; human; PMID 8550562)
2. ligufalimab (antibody, binding, selective; pKd 9.8; human; PMID 36450383)
3. ligufalimab (antibody, binding; pEC50 9.5; human; PMID 36450383)
4. ligufalimab (antibody, binding, selective; pEC50 9.4; human; PMID 36450383)
5. magrolimab (antibody, binding; pKd 8.1; human; PMID 26390038)
6. magrolimab (antibody, binding; pKd 11.1; human; PMID 26390038)
7. evorpacept (fusion protein, binding; pKd 7.2; mouse; PMID 30133535)
8. evorpacept (fusion protein, binding; pKd 7.6; rat; PMID 30133535)
9. evorpacept (fusion protein, binding; pKd 9.0; human; PMID 30133535)
10. evorpacept (fusion protein, binding; pKd 9.0; monkey; PMID 30133535)
11. ontorpacept (fusion protein, binding; pEC50 7.8; human; PMID 27856600)